staurosporine aglycone
Rattus norvegicus, Comparative Toxicogenomics Database, MeSH C049985

Staurosporine aglycone results in decreased phosphorylation of protein:
- Akt1, Mapk1, Mapk3, Ntrk1 (PMID 25545984)

Staurosporine aglycone results in decreased expression of protein:
- Gad1, Gad2 (PMID 12859332)
- Kcnc2 (PMID 18775767)
- Nefh (PMID 25545984)

Staurosporine aglycone results in decreased expression of mRNA:
- Gad1, Gad2 (PMID 12859332)

Staurosporine aglycone results in increased activity of protein:
- Casp3 (PMID 25545984)

Staurosporine aglycone results in increased expression of:
- Naip6 (PMID 9288726)

Staurosporine aglycone results in decreased activity of protein:
- Ntrk1 (PMID 15973493)

Interactions in context:
- staurosporine aglycone inhibits the reaction [NGF protein results in increased phosphorylation of AKT1 protein] (PMID 17324588)
- staurosporine aglycone inhibits the reaction [echinacoside inhibits the reaction [Rotenone results in decreased expression of BDNF protein]] (PMID 23189969)
- staurosporine aglycone inhibits the reaction [NGF protein results in increased expression of BTG2 mRNA] (PMID 2005087)
- staurosporine aglycone inhibits the reaction [alpha-Amino-3-hydroxy-5-methyl-4-isoxazolepropionic Acid inhibits the reaction [Phencyclidine results in increased activity of CASP3 protein]] (PMID 24995437)
- staurosporine aglycone inhibits the reaction [NOG protein inhibits the reaction [Arsenic results in increased cleavage of CASP3 protein]] (PMID 28903487)
- staurosporine aglycone inhibits the reaction [Fluoxetine results in increased phosphorylation of CREB1 protein] (PMID 21048974)
- staurosporine aglycone inhibits the reaction [NGF protein results in increased expression of EGR1 mRNA] (PMID 2005087)
- staurosporine aglycone inhibits the reaction [NGF protein results in increased expression of GAP43 protein] (PMID 27871898)
- staurosporine aglycone inhibits the reaction [Capsaicin results in increased phosphorylation of MAPK1 protein] (PMID 15385614)
- staurosporine aglycone inhibits the reaction [Capsaicin results in increased phosphorylation of MAPK3 protein] (PMID 15385614)
- staurosporine aglycone inhibits the reaction [Acrylamide results in increased expression of NEFM protein] (PMID 10678756)
- staurosporine aglycone inhibits the reaction [echinacoside inhibits the reaction [Rotenone results in decreased expression of NGF protein]] (PMID 23189969)
- staurosporine aglycone inhibits the reaction [NGF protein results in increased expression of SYN1 protein] (PMID 27871898)
- staurosporine aglycone inhibits the reaction [NGF protein results in increased expression of SYP protein] (PMID 27871898)
- staurosporine aglycone inhibits the reaction [NGF protein results in increased susceptibility to Capsaicin] (PMID 11166474, 17324588)
- staurosporine aglycone inhibits the reaction [NTRK1 protein results in increased expression of NGF mRNA] (PMID 20658530)
- staurosporine aglycone inhibits the reaction [NOG protein inhibits the reaction [Arsenic results in increased cleavage of PARP1 protein]] (PMID 28903487)
- G(M1) Ganglioside inhibits the reaction [staurosporine aglycone results in decreased phosphorylation of NTRK1 protein] (PMID 25545984)
- MCC-257 inhibits the reaction [staurosporine aglycone results in decreased phosphorylation of NTRK1 protein] (PMID 25545984)
- staurosporine aglycone binds to and results in decreased activity of NTRK1 protein (PMID 20658530)
- staurosporine aglycone inhibits the reaction [echinacoside results in increased phosphorylation of NTRK1 protein] (PMID 23189969)
- staurosporine aglycone inhibits the reaction [echinacoside results in increased phosphorylation of NTRK2 protein] (PMID 23189969)
- staurosporine aglycone inhibits the reaction [caryophyllene results in increased expression of SYN1 protein] (PMID 27871898)
- staurosporine aglycone inhibits the reaction [caryophyllene results in increased expression of SYP protein] (PMID 27871898)
- staurosporine aglycone inhibits the reaction [Toluene 2,4-Diisocyanate results in increased expression of TAC1 protein] (PMID 14672914)

Effects on cell and tissue processes:
- G(M1) Ganglioside inhibits the reaction [staurosporine aglycone results in increased apoptotic process], in PC12 Cells (PMID 25545984)
- MCC-257 inhibits the reaction [staurosporine aglycone results in increased apoptotic process], in PC12 Cells (PMID 25545984)
- staurosporine aglycone inhibits the reaction [alpha-Amino-3-hydroxy-5-methyl-4-isoxazolepropionic Acid inhibits the reaction [Phencyclidine results in increased apoptotic process]], in Brain (PMID 24995437)
- staurosporine aglycone results in increased apoptotic process, in PC12 Cells (PMID 25545984)
- G(M1) Ganglioside inhibits the reaction [staurosporine aglycone results in decreased cell population proliferation], in PC12 Cells (PMID 25545984)
- MCC-257 inhibits the reaction [staurosporine aglycone results in decreased cell population proliferation], in PC12 Cells (PMID 25545984)
- staurosporine aglycone results in decreased cell population proliferation, in PC12 Cells (PMID 25545984)
- staurosporine aglycone inhibits the reaction [[alpha-Amino-3-hydroxy-5-methyl-4-isoxazolepropionic Acid co-treated with aniracetam] inhibits the reaction [Glutamic Acid results in decreased cellular metabolic process]], in Cerebellum, Neurons, Cells, Cultured (PMID 15287886)
- staurosporine aglycone inhibits the reaction [caryophyllene results in increased neuron differentiation], in PC12 Cells (PMID 27871898)
- staurosporine aglycone inhibits the reaction [Doxycycline results in increased neuron projection development], in PC12 Cells (PMID 33798505)
- staurosporine aglycone inhibits the reaction [NGF protein results in increased neuron projection development], in PC12 Cells (PMID 33798505)
- staurosporine aglycone inhibits the reaction [NOG protein inhibits the reaction [Arsenic results in increased positive regulation of neuron apoptotic process]], in Hippocampus, Neurons (PMID 28903487)
